Pravastatin (INN)
KEGG drug D08410
Also called: Pravator (TN)

Properties:
Formula: C23H36O7
Exact mass: 424.2461
Mol weight: 424.53

Efficacy:
Antihyperlipidemic, HMG-CoA reductase inhibitor

Targets:
HMGCR

Pathways of the targets:
Terpenoid backbone biosynthesis (hsa00900)

Metabolism:
Transporter: ABCC2, SLCO1B1, SLCO2B1

Class:
Hypolipidemic agent
DG01946  Hypolipidemic agent
DG01660  HMG-CoA reductase inhibitor
Transporter substrate
DG02861  ABCC2 substrate
DG02856  SLCO1B1 substrate
DG02933  SLCO2B1 substrate

Classification:
Anatomical Therapeutic Chemical (ATC) classification > C CARDIOVASCULAR SYSTEM > C10 LIPID MODIFYING AGENTS > C10A LIPID MODIFYING AGENTS, PLAIN > C10AA HMG CoA reductase inhibitors > C10AA03 Pravastatin
Drug groups > Hypolipidemic agent > DG01946  Hypolipidemic agent > DG01660  HMG-CoA reductase inhibitor > DG00353  Pravastatin
Drug groups > Transporter substrate > DG02861  ABCC2 substrate > DG00353  Pravastatin
Drug groups > Transporter substrate > DG02856  SLCO1B1 substrate > DG00353  Pravastatin
Drug groups > Transporter substrate > DG02933  SLCO2B1 substrate > DG00353  Pravastatin
Target-based classification of drugs > Enzymes > Oxidoreductases (EC1) > Dehydrogenases > HMGCR
Drug metabolizing enzymes and transporters [br08309.html] > Drug transporters

Comment:
Same as: C01844
ATC code: C10AA03
Chemical structure group: DG00353
Product (DG00353): D00893<JP/US>

Cross-references:
CAS: 81093-37-0
PubChem: 96025096
ChEBI: 63618
LigandBox: D08410
J-GLOBAL: J139.432K
